A biosynthetic gene cluster
Organism: Tolypocladium album RK99-F33 (NCBI taxon 124418)
Biosynthetic class: NRPS, Type I (release by none (Hybrid NRPS-PKS, transferred to KS module before release) [doi:10.1021/acschembio.2c00830]); PKS, Type I
Locus: GCA_024341135.1. Evidence linking the locus to the compound: Heterologous expression [doi:10.1021/acschembio.2c00830]
Annotation: completeness complete, quality high, entry retired (Invalid locus information GCA_024341135.1).

References: doi:10.1021/acschembio.2c00830

This cluster makes Taslactam C (MIBiG BGC0003147).

Compounds
- Taslactam C: C10H15NO3, 197.1052 Da; moieties gamma-lactam; SMILES O=C1C[C@@]2(C)[C@](CC(C)C)(C(O2)=O)N1; bioactivity: proteasome inhibition at 0.16 micromolar; structure evidence: NMR [doi:10.1021/acschembio.2c00830]; Mass spectrometry [doi:10.1021/acschembio.2c00830]